Irani2015 - Genome-scale metabolic model of P.pastoris N-glycosylation (BioModels BIOMD0000001096): Pyrimidine metabolism
Organism: Komagataella pastoris
44 reactions and 63 genes.

reaction | equation | compartment | EC | gene rule | PMID
(S)-Dihydroorotate:oxygen oxidoreductase | Oxygen_O2 + (S)-Dihydroorotate_C5H6N2O4 <-> H2O2_H2O2 + Orotate_C5H4N2O4 | mitochondrion | - | PAS_chr2-2_0021 | -
NADPH:oxidized-thioredoxin oxidoreductase | NADP+_C21H28N7O17P3 + Thioredoxin_C10H14N4O4S2R4 <-> H+_H + NADPH_C21H30N7O17P3 + Thioredoxin disulfide_C10H12N4O4S2R4 | cytosol | - | PAS_chr2-2_0480 | -
ATP:dCMP phosphotransferase | ATP_C10H16N5O13P3 + dCMP_C9H14N3O7P <-> ADP_C10H15N5O10P2 + dCDP_C9H15N3O10P2 | cytosol | - | PAS_chr2-1_0543 | -
ATP:CMP phosphotransferase | ATP_C10H16N5O13P3 + CMP_C9H14N3O8P <-> ADP_C10H15N5O10P2 + CDP_C9H15N3O11P2 | cytosol | - | PAS_chr2-1_0543 | -
ATP:UMP phosphotransferase | ATP_C10H16N5O13P3 + UMP_C9H13N2O9P <-> ADP_C10H15N5O10P2 + UDP_C9H14N2O12P2 | cytosol | - | PAS_chr2-1_0543 | -
2'-Deoxyuridine 5'-diphosphate:oxidized-thioredoxin | UDP_C9H14N2O12P2 + Thioredoxin_C10H14N4O4S2R4 -> H2O_H2O + Thioredoxin disulfide_C10H12N4O4S2R4 + dUDP_C9H14N2O11P2 | cytosol | - | PAS_chr1-1_0282 and PAS_chr4_0197 | -
ATP:dUDP phosphotransferase | ATP_C10H16N5O13P3 + dUDP_C9H14N2O11P2 -> ADP_C10H15N5O10P2 + dUTP_C9H15N2O14P3 | cytosol | - | PAS_chr2-2_0059 | -
ATP:UDP phosphotransferase | ATP_C10H16N5O13P3 + UDP_C9H14N2O12P2 <-> ADP_C10H15N5O10P2 + UTP_C9H15N2O15P3 | cytosol | - | PAS_chr2-2_0059 | -
Uridine triphosphate pyrophosphohydrolase | H2O_H2O + UTP_C9H15N2O15P3 -> Diphosphate_H4O7P2 + UMP_C9H13N2O9P | cytosol | - | PAS_chr3_1255 | -
Orotidine-5'-phosphate:diphosphate | Diphosphate_H4O7P2 + Orotidine 5'-phosphate_C10H13N2O11P <-> 5-Phospho-alpha-D-ribose 1-diphosphate_C5H13O14P3 + Orotate_C5H4N2O4 | cytosol | - | PAS_chr3_1197 | -
UMP:diphosphate phospho-alpha-D-ribosyltransferase | 5-Phospho-alpha-D-ribose 1-diphosphate_C5H13O14P3 + Uracil_C4H4N2O2 <-> Diphosphate_H4O7P2 + UMP_C9H13N2O9P | cytosol | - | PAS_chr1-1_0262 | -
CTP:RNA cytidylyltransferase (DNA-directed); | Diphosphate_H4O7P2 + RNA_C10H18O13P2R2(C5H8O6PR)n -> CTP_C9H16N3O14P3 | cytosol | - | (PAS_chr1-4_0359) or (PAS_chr2-1_0223) or (PAS_chr2-2_0309) or (PAS_chr2-2_0104) or (PAS_chr3_0157) or (PAS_chr3_0244) or (PAS_chr3_0707) or (PAS_chr4_0344) or (PAS_chr4_0906) or (PAS_chr3_0942 and PAS_chr1-1_0259 and PAS_chr3_0568 and PAS_chr3_0651 and PAS_chr3_0574 and PAS_chr2-2_0431 and PAS_chr2-2_0387 and PAS_chr2-1_0125 and PAS_chr2-1_0554 and PAS_chr4_0826 and PAS_chr1-4_0324 and PAS_chr4_0925 and PAS_chr4_0697 and PAS_chr4_0302 and PAS_chr4_0239 and PAS_chr4_0735) | -
ATP:CDP phosphotransferase | ATP_C10H16N5O13P3 + CDP_C9H15N3O11P2 <-> ADP_C10H15N5O10P2 + CTP_C9H16N3O14P3 | cytosol | - | PAS_chr2-2_0059 | -
ATP:dTDP phosphotransferase | ATP_C10H16N5O13P3 + dTDP_C10H16N2O11P2 <-> ADP_C10H15N5O10P2 + dTTP_C10H17N2O14P3 | cytosol | - | PAS_chr2-2_0059 | -
ATP:dCDP phosphotransferase | ATP_C10H16N5O13P3 + dCDP_C9H15N3O10P2 <-> ADP_C10H15N5O10P2 + dCTP_C9H16N3O13P3 | cytosol | - | PAS_chr2-2_0059 | -
ATP:dTMP phosphotransferase | ATP_C10H16N5O13P3 + dTMP_C10H15N2O8P <-> ADP_C10H15N5O10P2 + dTDP_C10H16N2O11P2 | cytosol | - | PAS_chr3_0262 | -
UTP:RNA uridylyltransferase | Diphosphate_H4O7P2 + RNA_C10H18O13P2R2(C5H8O6PR)n -> UTP_C9H15N2O15P3 | cytosol | - | (PAS_chr1-4_0359) or (PAS_chr2-1_0223) or (PAS_chr2-2_0434) or (PAS_chr2-2_0309) or (PAS_chr2-2_0104) or (PAS_chr3_0157) or (PAS_chr3_0244) or (PAS_chr3_0707) or (PAS_chr4_0344) or (PAS_chr4_0906) or (PAS_chr3_0942 and PAS_chr1-1_0259 and PAS_chr3_0568 and PAS_chr3_0651 and PAS_chr3_0574 and PAS_chr2-2_0431 and PAS_chr2-2_0387 and PAS_chr2-1_0125 and PAS_chr2-1_0554 and PAS_chr4_0826 and PAS_chr1-4_0324 and PAS_chr4_0925 and PAS_chr4_0697 and PAS_chr4_0302 and PAS_chr4_0239 and PAS_chr4_0735) | -
UTP:ammonia ligase (ADP-forming) | ATP_C10H16N5O13P3 + UTP_C9H15N2O15P3 + NH3_H3N -> ADP_C10H15N5O10P2 + Orthophosphate_H3O4P + CTP_C9H16N3O14P3 | cytosol | - | PAS_chr4_0994 | -
deoxyuridine:orthophosphate 2-deoxy-D-ribosyltransferase; | Orthophosphate_H3O4P + Deoxyuridine_C9H12N2O5 <-> 2-Deoxy-D-ribose 1-phosphate_C5H11O7P + Uracil_C4H4N2O2 | cytosol | - | PAS_chr1-1_0132 | -
Deoxycytidine triphosphate:DNA deoxynucleotidyltransferase | Diphosphate_H4O7P2 + DNA_C10H17O8PR2(C5H8O5PR)n -> dCTP_C9H16N3O13P3 | cytosol | - | (PAS_chr2-1_0395) or (PAS_chr2-1_0500) or (PAS_chr4_0323) or (PAS_chr3_0765 and PAS_chr3_0703 and PAS_chr2-1_0868 and PAS_chr2-1_0163 and PAS_chr2-1_0100 and PAS_chr2-1_0697 and PAS_chr2-2_0349 and PAS_chr1-4_0703 and PAS_chr4_0229 and PAS_chr1-3_0083) | -
deoxythymidine triphosphate:DNA deoxynucleotidyltransferase | Diphosphate_H4O7P2 + DNA_C10H17O8PR2(C5H8O5PR)n -> dTTP_C10H17N2O14P3 | cytosol | - | (PAS_chr2-1_0395) or (PAS_chr2-1_0500) or (PAS_chr4_0323) or (PAS_chr3_0765 and PAS_chr3_0703 and PAS_chr2-1_0868 and PAS_chr2-1_0163 and PAS_chr2-1_0100 and PAS_chr2-1_0697 and PAS_chr2-2_0349 and PAS_chr1-4_0703 and PAS_chr4_0229 and PAS_chr1-3_0083) | -
dUTP nucleotidohydrolase | H2O_H2O + dUTP_C9H15N2O14P3 -> Diphosphate_H4O7P2 + dUMP_C9H13N2O8P | cytosol | - | (PAS_chr3_1255) or (PAS_chr2-1_0478) | -
5,10-Methylenetetrahydrofolate:dUMP C-methyltransferase | 5,10-Methylenetetrahydrofolate_C20H23N7O6 + dUMP_C9H13N2O8P -> Dihydrofolate_C19H21N7O6 + dTMP_C10H15N2O8P | cytosol | - | PAS_chr3_0996 | -
ATP:dUMP phosphotransferase | ATP_C10H16N5O13P3 + dUMP_C9H13N2O8P -> ADP_C10H15N5O10P2 + dUDP_C9H14N2O11P2 | cytosol | - | PAS_chr3_0262 | -
2'-Deoxyuridine 5'-monophosphate phosphohydrolase | H2O_H2O + dUMP_C9H13N2O8P -> Orthophosphate_H3O4P + Deoxyuridine_C9H12N2O5 | cytosol | - | - | -
Cytidine-5'-monophosphate phosphohydrolase | H2O_H2O + CMP_C9H14N3O8P -> Orthophosphate_H3O4P + Cytidine_C9H13N3O5 | cytosol | - | - | -
ATP:cytidine 5'-phosphotransferase | ATP_C10H16N5O13P3 + Cytidine_C9H13N3O5 -> ADP_C10H15N5O10P2 + CMP_C9H14N3O8P | cytosol | - | PAS_chr2-1_0770 | -
GTP:cytidine 5'-phosphotransferase | GTP_C10H16N5O14P3 + Cytidine_C9H13N3O5 -> GDP_C10H15N5O11P2 + CMP_C9H14N3O8P | cytosol | - | PAS_chr2-1_0770 | -
Cytidine ribohydrolase | H2O_H2O + Cytidine_C9H13N3O5 -> D-Ribose_C5H10O5 + Cytosine_C4H5N3O | cytosol | - | - | -
Cytosine aminohydrolase | H2O_H2O + Cytosine_C4H5N3O -> NH3_H3N + Uracil_C4H4N2O2 | cytosol | - | PAS_chr2-1_0047 | -
Cytidine aminohydrolase | H2O_H2O + Cytidine_C9H13N3O5 -> NH3_H3N + Uridine_C9H12N2O6 | cytosol | - | PAS_chr3_0726 | -
ATP:uridine 5'-phosphotransferase | ATP_C10H16N5O13P3 + Uridine_C9H12N2O6 -> ADP_C10H15N5O10P2 + UMP_C9H13N2O9P | cytosol | - | PAS_chr2-1_0770 | -
GTP:uridine 5'-phosphotransferase | GTP_C10H16N5O14P3 + Uridine_C9H12N2O6 -> GDP_C10H15N5O11P2 + UMP_C9H13N2O9P | cytosol | - | PAS_chr2-1_0770 | -
(S)-dihydroorotate amidohydrolase | H2O_H2O + (S)-Dihydroorotate_C5H6N2O4 <-> N-Carbamoyl-L-aspartate_C5H8N2O5 | cytosol | - | PAS_chr2-1_0593 | -
dCMP aminohydrolase | H2O_H2O + dCMP_C9H14N3O7P -> NH3_H3N + dUMP_C9H13N2O8P | cytosol | - | PAS_chr1-1_0163 | -
UDP-glucose glucophosphohydrolase | H2O_H2O + UDP-glucose_C15H24N2O17P2 -> D-Glucose 1-phosphate_C6H13O9P + UMP_C9H13N2O9P | cytosol | - | - | -
hydrogen-carbonate:L-glutamine amido-ligase (ADP-forming, | 2 ATP_C10H16N5O13P3 + H2O_H2O + CO2_CO2 + L-Glutamine_C5H10N2O3 -> 2 ADP_C10H15N5O10P2 + Orthophosphate_H3O4P + L-Glutamate_C5H9NO4 + Carbamoyl phosphate_CH4NO5P | cytosol | - | PAS_chr3_0799 and PAS_chr4_0138 | -
carbamoyl-phosphate:L-aspartate carbamoyltransferase | L-Aspartate_C4H7NO4 + Carbamoyl phosphate_CH4NO5P -> Orthophosphate_H3O4P + N-Carbamoyl-L-aspartate_C5H8N2O5 | cytosol | - | PAS_chr2-2_0142 | -
2'-Deoxycytidine diphosphate:oxidized-thioredoxin 2'-oxidoreductase | Thioredoxin_C10H14N4O4S2R4 + CDP_C9H15N3O11P2 -> H2O_H2O + Thioredoxin disulfide_C10H12N4O4S2R4 + dCDP_C9H15N3O10P2 | cytosol | - | PAS_chr1-1_0282 and PAS_chr4_0197 | -
CTP:RNA cytidylyltransferase (DNA-directed); | Diphosphate_H4O7P2 + RNA_C10H18O13P2R2(C5H8O6PR)n -> CTP_C9H16N3O14P3 | mitochondrion | - | (PAS_chr1-4_0022) or (PAS_chr1-4_0359) or (PAS_chr2-2_0309) or (PAS_chr2-2_0104) or (PAS_chr3_0157) or (PAS_chr3_0244) or (PAS_chr3_0707) or (PAS_chr4_0344) or (PAS_chr4_0906) | -
UTP:RNA uridylyltransferase | Diphosphate_H4O7P2 + RNA_C10H18O13P2R2(C5H8O6PR)n -> UTP_C9H15N2O15P3 | mitochondrion | - | (PAS_chr1-4_0022) or (PAS_chr1-4_0359) or (PAS_chr2-2_0309) or (PAS_chr2-2_0104) or (PAS_chr3_0157) or (PAS_chr3_0244) or (PAS_chr3_0707) or (PAS_chr4_0344) or (PAS_chr4_0906) | -
Deoxycytidine triphosphate:DNA deoxynucleotidyltransferase | Diphosphate_H4O7P2 + DNA_C10H17O8PR2(C5H8O5PR)n -> dCTP_C9H16N3O13P3 | mitochondrion | - | - | -
deoxythymidine triphosphate:DNA deoxynucleotidyltransferase | Diphosphate_H4O7P2 + DNA_C10H17O8PR2(C5H8O5PR)n -> dTTP_C10H17N2O14P3 | mitochondrion | - | - | -
orotidine-5'-phosphate carboxy-lyase (UMP-forming) | Orotidine 5'-phosphate_C10H13N2O11P -> CO2_CO2 + UMP_C9H13N2O9P | cytosol | - | PAS_chr3_0381 | -